# tumor necrosis factor receptor superfamily member 11B
KEGG ortholog K05148
Symbol: TNFRSF11B, OPG

Pathways
  Cytokine-cytokine receptor interaction (map04060)
  Osteoclast differentiation (map04380)

Diseases
  Paget disease of bone (H00437)

Functional classification
  KEGG Orthology (KO) > Brite Hierarchies > Protein families: signaling and cellular processes > Cytokine receptors
  Cytokine receptors > Tumor necrosis factor receptors > TNF receptor superfamily

Genes in model organisms
  Homo sapiens (human): TNFRSF11B
  Mus musculus (house mouse): Tnfrsf11b
  Rattus norvegicus (rat): Tnfrsf11b

Cross-references
  GO: 0005031

References
  Perez-Sayans M et al. RANK/RANKL/OPG role in distraction osteogenesis. Oral Surg Oral Med Oral Pathol Oral Radiol Endod 109:679-86 (2010) doi:10.1016/j.tripleo.2009.10.042
  Tsuda E et al. Isolation of a novel cytokine from human fibroblasts that specifically inhibits osteoclastogenesis. Biochem Biophys Res Commun 234:137-42 (1997) PMID:9168977
